# d(CH2)5[D-Ile2,Ile4,Tyr-NH29]AVP
Type: peptide

Targets:
- V2 receptor [AVPR2] (antagonist; pKi 6.9; human; PMID 9792651)
- V2 receptor [Avpr2] (antagonist; pKi 8.4; rat; PMID 9792651)